MNXR158738: Acyl Coenzyme A:Cholesterol O-Acyltransferase

Reaction: Cholesterol-Ester-9-Eicose (MNXM1092257) + CoA (MNXM727276) = cholesterol (MNXM726122) + (9Z)-eicosenoyl-CoA (MNXM744567)
Not balanced or not checked.
Compounds:
- Cholesterol-Ester-9-Eicose (MNXM1092257; biggM:M01484)
- CoA (MNXM727276; chebi:57287), C21H32N7O16P3S, charge -4, SMILES CC(C)(COP(=O)([O-])OP(=O)([O-])OC[C@H]1O[C@@H](N2C=NC3=C2N=CN=C3N)[C@H](O)[C@@H]1OP(=O)([O-])[O-])[C@@H](O)C(=O)NCCC(=O)NCCS
- cholesterol (MNXM726122; chebi:16113), C27H46O, charge 0, SMILES CC(C)CCC[C@@H](C)[C@H]1CC[C@H]2[C@@H]3CC=C4C[C@@H](O)CC[C@]4(C)[C@H]3CC[C@]12C
- (9Z)-eicosenoyl-CoA (MNXM744567; chebi:232891), C41H68N7O17P3S, charge -4, SMILES CCCCCCCCCC/C=C\CCCCCCCC(=O)SCCNC(=O)CCNC(=O)[C@H](O)C(C)(C)COP(=O)([O-])OP(=O)([O-])OC[C@H]1O[C@@H](N2C=NC3=C2N=CN=C3N)[C@H](O)[C@@H]1OP(=O)([O-])[O-]

The same reaction in each source database:
- BiGG HMR_3649 (Acyl Coenzyme A:Cholesterol O-Acyltransferase): Coenzyme A + Cholesterol-Ester-9-Eicose = Chsterol c + 9Z-Eicosenoyl Coenzyme A
